GLNL-CPLX (cpd29288) in ModelSEED biochemistry

Formed in:
- GLNG-CPLX + PROTEIN-NRIIP <=> GLNL-CPLX + PROTEIN-NRIP (rxn28775)
Consumed in:
- ATP + GLNL-CPLX <=> ADP + PROTEIN-NRIIP (rxn28774)